MNXR154675: Transport of 5Alpha-Androstane-3, 17-Dione, Extracellular

Reaction: H(+) (MNXM1) [side 1] + ADP (MNXM40333) [side 1] + 5alpha-androstan-3,17-dione (MNXM730559) [side 2] + phosphate (MNXM9) [side 1] = ATP (MNXM3) [side 1] + 5alpha-androstan-3,17-dione (MNXM730559) [side 1] + H2O (WATER) [side 1]
Mass and charge balanced. Transport between compartments.
Compounds:
- H(+) (MNXM1; mnx:PROTON), H, charge 1, SMILES [H+]
- ADP (MNXM40333; chebi:456216), C10H12N5O10P2, charge -3, SMILES NC1=NC=NC2=C1N=CN2[C@@H]1O[C@H](COP(=O)([O-])OP(=O)([O-])[O-])[C@@H](O)[C@H]1O
- 5alpha-androstan-3,17-dione (MNXM730559; chebi:15994), C19H28O2, charge 0, SMILES C[C@]12CCC(=O)C[C@@H]1CC[C@@H]1[C@@H]2CC[C@]2(C)C(=O)CC[C@@H]12
- phosphate (MNXM9; chebi:43474), HO4P, charge -2, SMILES [H]OP(=O)([O-])[O-]
- ATP (MNXM3; chebi:30616), C10H12N5O13P3, charge -4, SMILES NC1=NC=NC2=C1N=CN2[C@@H]1O[C@H](COP(=O)([O-])OP(=O)([O-])OP(=O)([O-])[O-])[C@@H](O)[C@H]1O
- H2O (WATER; mnx:WATER), H2O, charge 0, SMILES [H]O[H]

The same reaction in each source database:
- BiGG ANDRSTANDRte (Transport of 5Alpha-Androstane-3, 17-Dione, Extracellular): ADP C10H12N5O10P2 [cytosol] + H+ [cytosol] + Phosphate [cytosol] + 5alpha-androstane-3,17-dione [extracellular] = ATP C10H12N5O13P3 [cytosol] + H2O H2O [cytosol] + 5alpha-androstane-3,17-dione [cytosol]
- VMH ANDRSTANDRte: Water [cytosol] + ATP [cytosol] + 5alpha-androstane-3,17-dione [cytosol] => h [cytosol] + ADP [cytosol] + hydrogenphosphate [cytosol] + 5alpha-androstane-3,17-dione [extracellular]
